Pathway: L-lysine biosynthesis via DAP pathway
Organism: Pseudothermotoga lettingae (strain ATCC BAA-301 / DSM 14385 / NBRC 107922 / TMO) (Thermotoga lettingae)

Class: Amino-acid biosynthesis

Sub-pathway: LL-2,6-diaminopimelate from (S)-tetrahydrodipicolinate (acetylase route)
Step 1 of 3: 2,3,4,5-tetrahydropyridine-2,6-dicarboxylate N-acetyltransferase, gene dapH (Tlet_1948), UniProt A8F8L8, EC 2.3.1.89
  (S)-2,3,4,5-tetrahydrodipicolinate + acetyl-CoA + H2O = L-2-acetamido-6-oxoheptanedioate + CoA [RHEA:13085]
  Function: Catalyzes the transfer of an acetyl group from acetyl-CoA to tetrahydrodipicolinate.
  Evidence for the pathway: by sequence model
